# Carboprost tromethamine Action Pathway (SMP0127007, PW128625)

Organism: Homo sapiens
Category: Metabolite Pathway / Drug Action

## Description
Carboprost tromethamine is a medication primarily used in obstetrics and gynecology for two distinct purposes. First, it is employed as an abortifacient agent in the second trimester of pregnancy, typically between the 13th and 20th weeks of gestation. This is indicated when other methods of abortion have not been successful or in specific conditions such as premature rupture of membranes or the need for a repeat instillation of the drug for fetal expulsion. Second, it is used for the treatment of postpartum uterine hemorrhage due to atony when conventional methods of management have not proven effective. In both scenarios, carboprost tromethamine stimulates myometrial contractions within the uterus, similar to labor contractions, which help evacuate the products of conception in the case of abortion and provide hemostasis in postpartum hemorrhage. However, it can also lead to side effects such as vomiting, diarrhea, transient temperature increases, and, in some cases, bronchoconstriction. It's important to note that the use of carboprost tromethamine for abortion is a medical procedure carried out under specific circumstances and should only be administered by trained healthcare professionals in a clinical setting. Additionally, its use should be closely monitored to ensure both the effectiveness of the treatment and the well-being of the patient.

## Proteins
Prostacyclin receptor (PTGIR, P43119)

## Compounds and other labels in the diagram
Activation; Carboprost Tromethamine; Magnesium; Protein

## References
PMID 29126136, PMID 11423534, PMID 11932268, PMID 12609998, PMID 11230166, PMID 14702039, PMID 12853948